EC 2.7.11.15: beta-adrenergic-receptor kinase (BRENDA) (part 2 of 7)

Benovic, J.L.; Mayor, F.; Staniczewski, C.; Lefkowitz, R.J.; Caron, M.G. Purification and characterization of the beta-adrenergic receptor kinase (1987), J. Biol. Chem., 262, 9026-9032.
Organisms: Bos taurus
Natural substrates and products: ATP + beta-adrenergic receptor -> ADP + phospho-beta-adrenergic receptor (agonist-occupied form of the receptor); ATP + beta-adrenergic receptor -> ADP + phospho-beta-adrenergic receptor (involved in homologous desensitization of beta-adrenergic receptor)
Substrates and products: ATP + beta-adrenergic receptor -> ADP + phospho-beta-adrenergic receptor (incorporation of about 9 mol phosphate/mol receptor); ATP + beta-adrenergic receptor -> ADP + phospho-beta-adrenergic receptor (specifically phosphorylates the agonist-occupied form of the receptor); ATP + beta-adrenergic receptor -> ADP + phospho-beta-adrenergic receptor (beta-AR from hamster lung); ATP + beta-adrenergic receptor -> ADP + phospho-beta-adrenergic receptor (beta-AR is a much better substrate than rhodopsin); ATP + rhodopsin -> ADP + phosphorhodopsin (beta-AR is a much better substrate than rhodopsin); ATP + rhodopsin -> ADP + phosphorhodopsin (light-dependent, actual substrate: light-bleached rhodopsin); ATP + rhodopsin -> ADP + phosphorhodopsin (incorporation of 0.15 mol phosphate/mol rhodopsin); ATP + rhodopsin -> ADP + phosphorhodopsin (in form of bovine rod outer segments); GTP + beta-adrenergic receptor -> GDP + phospho-beta-adrenergic receptor (agonist-occupied form of beta-AR from hamster lung, GTP can substitute ATP, 2% as effective as ATP)
Cofactors: ATP (requirement)
Metals and ions: Mg2+ (requirement); Mg2+ (optimal concentration: 2-6 mM); Mn2+ (requirement, can replace Mg2+ with 50% efficiency, optimal concentration: 1-3 mM); not activated by Ca2+, Co2+ or Zn2+
Activators (+): isoproterenol (requirement, beta-agonist, beta-adrenergic receptor as substrate); not effected by Ca2+ or Co2+
Inhibitors (-): Digitonin (0.05-0.1%, 93-95% inhibition); not affected by Ca2+ or Co2+; NaCl (20 mM, 48% inhibition, as efficient as F-, I-, NO2- or acetate, less efficient than citrate, phosphate or sulfate); NaF (as efficient as Cl-, I-, NO2- or acetate, less efficient than citrate, phosphate or sulfate); NaI (as efficient as Cl-, F-, NO2- or acetate, less efficient than citrate, phosphate or sulfate); NaNO2 (as efficient as Cl-, I-, F- or acetate, less efficient than citrate, phosphate or sulfate); Sodium acetate (as efficient as Cl-, I-, NO2- or F-, less efficient than citrate, phosphate or sulfate); Sodium citrate (20 mM, 97% inhibition, more efficient than phosphate, sulfate, Cl-, F-, I-, NO2- or acetate); Sodium phosphate (20 mM, 76% inhibition, less efficient than citrate, as good as sulfate, more efficient than Cl-, F-, I-, NO2- or acetate); Sodium sulfate (less efficient than citrate, as good as phosphate, more efficient than Cl-, F-, I-, NO2- or acetate); Zn2+ (0.1-0.2 mM ZnCl2, 94-98% inhibition)
KM: 0.00025 mM for beta-adrenergic receptor (pH 7.5, 30°C); 0.006 mM for rhodopsin (pH 7.5, 30°C); 0.033 mM for ATP (pH 7.5, 30°C, beta-adrenergic receptor as substrate); 0.037 mM for ATP (pH 7.5, 30°C, rhodopsin as substrate)
Specific activity: 0.00873 µmol/min/mg (pH 7.5, 30°C)
Localisation: cytosol; plasma membrane (beta-AR may serve as membrane anchor for enzyme, translocation of beta-ARK from the cytosol to the plasma membrane)
Source tissue: brain (cerebral cortex); brain (highest beta-ARK activity in cerebral cortex); cerebral cortex (highest beta-ARK activity); tissue distribution; ubiquitous enzyme
Post-translational modification: phosphoprotein (enzyme appears to autophosphorylate)
Subunits: monomer (1 * 80000, SDS-PAGE)
Molecular weight: 80000 Da (gel filtration)
pH optimum: 6-7.5; 7.5 (assay at)
Temperature optimum: 30 °C (assay at)
Storage: 4°C, crude enzyme: several months, stable, purified enzyme: t1/2 of 5-10 days
Purification: 20300fold, to near homogeneity

Benovic, J.L.; Stone, W.C.; Caron, M.G.; Lefkowitz, R.J. Inhibition of the beta-adrenergic receptor kinase by polyanions (1989), J. Biol. Chem., 264, 6707-6710.
Organisms: Bos taurus
Natural substrates and products: ATP + beta-adrenergic receptor -> ADP + phospho-beta-adrenergic receptor (regulation of the beta-AR function in vivo); ATP + beta-adrenergic receptor -> ADP + phospho-beta-adrenergic receptor (agonist-occupied form of the receptor); ATP + beta-adrenergic receptor -> ADP + phospho-beta-adrenergic receptor (involved in homologous desensitization of beta-adrenergic receptor)
Substrates and products: ATP + alpha2-adrenergic receptor -> ADP + phospho-alpha2-adrenergic receptor; ATP + beta-adrenergic receptor -> ADP + phospho-beta-adrenergic receptor (beta2-adrenergic receptor); ATP + beta-adrenergic receptor -> ADP + phospho-beta-adrenergic receptor (specifically phosphorylates the agonist-occupied form of the receptor); ATP + rhodopsin -> ADP + phosphorhodopsin (light-dependent, actual substrate: light-bleached rhodopsin); ATP + rhodopsin -> ADP + phosphorhodopsin (in form of bovine rod outer segments); very poor substrates: casein, phosvitin
Cofactors: ATP
Metals and ions: Mg2+ (requirement)
Activators (+): isoproterenol (requirement, beta-agonist, beta-adrenergic receptor as substrate)
Inhibitors (-): 2,3-diphosphoglycerate (inhibits in the millimolar range, IC50: 1.1 mM with rhodopsin as substrate; weak); chondroitin sulfate B (weak); chondroitin sulfate C (less inhibitory than heparin); D-glucosamine 2,6-disulfate (inhibits in the millimolar range, weak, IC50: 7.3 mM with rhodopsin as substrate); Dextran sulfate (strong, IC50: 0.00015 mM with rhodopsin as substrate); heparan sulfate (less inhibitory than heparin); heparin (de-N-sulfated heparin is 8fold less effective; most potent inhibitor to date; polylysine, spermine or spermidine at lower concentrations partially reverses; strong, kinetics, IC50: 0.00003 mM with beta-AR as substrate, 0.00015 mM with rhodopsin as substrate); Inositol hexaphosphate (weak, IC50: 3.6 mM with rhodopsin as substrate); Inositol hexasulfate (270fold more potent than inositol hexaphosphate; IC50: 0.0135 mM with rhodopsin as substrate); Polyaspartic acid (IC50: 0.0013 mM with rhodopsin as substrate); Polyglutamic acid (IC50: 0.002 mM with rhodopsin as substrate); polylysine (IC50: 0.069 mM with rhodopsin as substrate; weak, more potent than spermine and spermidine); pyridoxal 5'-phosphate (inhibits in the millimolar range; weak, IC50: 0.9 mM with rhodopsin as substrate); spermidine (weak, less potent than polylysine); spermine (weak, less potent than polylysine)
IC50: 0.00003 mM for heparin (strong, kinetics, IC50: 0.00003 mM with beta-AR as substrate, 0.00015 mM with rhodopsin as substrate); 0.00015 mM for Dextran sulfate (strong, IC50: 0.00015 mM with rhodopsin as substrate); 0.0013 mM for Polyaspartic acid (IC50: 0.0013 mM with rhodopsin as substrate); 0.002 mM for Polyglutamic acid (IC50: 0.002 mM with rhodopsin as substrate); 0.0135 mM for Inositol hexasulfate (IC50: 0.0135 mM with rhodopsin as substrate); 0.069 mM for polylysine (IC50: 0.069 mM with rhodopsin as substrate); 0.9 mM for pyridoxal 5'-phosphate (weak, IC50: 0.9 mM with rhodopsin as substrate); 1.1 mM for 2,3-diphosphoglycerate (inhibits in the millimolar range, IC50: 1.1 mM with rhodopsin as substrate); 3.6 mM for Inositol hexaphosphate (weak, IC50: 3.6 mM with rhodopsin as substrate); 7.3 mM for D-glucosamine 2,6-disulfate (inhibits in the millimolar range, weak, IC50: 7.3 mM with rhodopsin as substrate)
KM: 0.0053 mM for rhodopsin (pH 7.4, 30°C, in absence of heparin)
Localisation: cytosol
Source tissue: brain (cerebral cortex); cerebral cortex
pH optimum: 7.4 (assay at)
Temperature optimum: 30 °C (assay at)
Storage: 4°C, several months, stable

Kwatra, M.M.; Benovic, J.L.; Caron, M.G.; Lefkowitz, R.J.; Hosey, M.M. Phosphorylation of chick heart muscarinic cholinergic receptors by the beta-adrenergic receptor kinase (1989), Biochemistry, 28, 4543-4547.
Organisms: Bos taurus
Natural substrates and products: ATP + beta-adrenergic receptor -> ADP + phospho-beta-adrenergic receptor (agonist-occupied form of the receptor); ATP + beta-adrenergic receptor -> ADP + phospho-beta-adrenergic receptor (involved in homologous desensitization of beta-adrenergic receptor)
Substrates and products: ATP + alpha2-adrenergic receptor -> ADP + phospho-alpha2-adrenergic receptor; ATP + beta-adrenergic receptor -> ADP + phospho-beta-adrenergic receptor (beta2-adrenergic receptor); ATP + beta-adrenergic receptor -> ADP + phospho-beta-adrenergic receptor (specifically phosphorylates the agonist-occupied form of the receptor); ATP + beta-adrenergic receptor -> ADP + phospho-beta-adrenergic receptor (at a similar rate as muscarinic cholinergic receptor); ATP + muscarinic cholinergic receptor -> ADP + phospho-muscarinic cholinergic receptor (in vitro as good as beta-adrenergic receptor, phosphorylation depends on the presence of a muscarinic agonist ligand, not merely receptor occupancy, the agonist induces a conformational change, which allows phosphorylation, phosphorylation sites: 70% Ser- and 30% Thr-residues, incorporation of 3-4 mol phosphate/mol receptor); ATP + muscarinic cholinergic receptor -> ADP + phospho-muscarinic cholinergic receptor (from chick heart)
Cofactors: ATP
Metals and ions: Mg2+ (requirement)
Activators (+): Carbachol (requirement, agonist, muscarinic cholinergic receptor as substrate); isoproterenol (requirement, beta-agonist, beta-adrenergic receptor as substrate); agonists induce specific conformational changes allowing phosphorylation; Oxytremorine (requirement, agonist, muscarinic cholinergic receptor as substrate)
Inhibitors (-): atropine (receptor antagonist); heparin (0.001 mM, complete inhibition of muscarinic cholinergic receptor phosphorylation); McN-A343 (weak, partial antagonist)
Ki: 0.00015 mM for heparin
Specific activity: 0.05-0.08 µmol/min/mg (pH 7.5, 30°C)
Source tissue: brain (cerebral cortex); cerebral cortex
pH optimum: 7.5 (assay at)
Temperature optimum: 30 °C (assay at)

Söhlemann, P.; Hekman, M.; Buchen, C.; Elce, J.S.; Lohse, M.J. Purification and functional characterization of beta-adrenergic receptor kinase expressed in insect cells (1993), FEBS Lett., 324, 59-62.
Organisms: Bos taurus, Homo sapiens
Protein: enzyme exists in 2 subtypes: beta-ARK 1 and beta-ARK 2; major isoform beta-ARK 1 [Bos taurus]; major isoform beta-ARK 1; enzyme exists in 2 subtypes: beta-ARK1 and 2 [Homo sapiens]
Natural substrates and products: ATP + beta-adrenergic receptor -> ADP + phospho-beta-adrenergic receptor (natural substrate: beta2-adrenergic receptor) [Homo sapiens, Bos taurus]; ATP + beta-adrenergic receptor -> ADP + phospho-beta-adrenergic receptor (agonist-occupied form of the receptor) [Homo sapiens, Bos taurus]; ATP + beta-adrenergic receptor -> ADP + phospho-beta-adrenergic receptor (involved in homologous desensitization of beta-adrenergic receptor) [Homo sapiens, Bos taurus]
Substrates and products: ATP + beta-adrenergic receptor -> ADP + phospho-beta-adrenergic receptor (specifically phosphorylates the agonist-occupied form of the receptor) [Homo sapiens, Bos taurus]; ATP + beta-adrenergic receptor -> ADP + phospho-beta-adrenergic receptor (human beta2-adrenergic receptor) [Homo sapiens, Bos taurus]; ATP + beta-adrenergic receptor -> ADP + phospho-beta-adrenergic receptor (incorporation of up to 5 mol phosphate/mol receptor) [Homo sapiens, Bos taurus]; ATP + beta-adrenergic receptor -> ADP + phospho-beta-adrenergic receptor (beta-AR from Sf9 cells) [Homo sapiens, Bos taurus]; ATP + rhodopsin -> ADP + phosphorhodopsin (in form of bovine rod outer segments) [Homo sapiens, Bos taurus]
Cofactors: ATP [Bos taurus]; ATP (cofactor ATP) [Homo sapiens]
Metals and ions: Mg2+ (requirement) [Homo sapiens, Bos taurus]
KM: 0.0038 mM for rhodopsin (pH 7.5, 30°C, recombinant beta-ARK 1) [Bos taurus]; 0.022 mM for ATP (pH 7.5, 30°C, recombinant beta-ARK 1, rhodopsin as substrate) [Bos taurus]
Localisation: cytosol [Homo sapiens, Bos taurus]
Source tissue: brain [Bos taurus]
Temperature optimum: 30 °C (assay at) [Homo sapiens, Bos taurus]
Cloning: beta-ARK 1 is cloned and expressed in SF9 cells using the baculovirus expression system [Homo sapiens, Bos taurus]
Purification: recombinant beta-ARK 1 expressed in Sf9 cells [Bos taurus]; recombinant beta-ARK 1, expressed in Sf9 cells [Homo sapiens]

Kim, C.M.; Dion, S.B.; Onorato, J.J.; Benovic, J.L. Expression and characterization of two beta-adrenergic receptor kinase isoforms using the baculovirus expression system (1993), Receptor, 3, 39-55.
Organisms: Bos taurus
Protein: enzyme exists in 2 subtypes: beta-ARK 1 and beta-ARK 2; 2 isozymes betaARK1 and betaARK2
Reaction and mechanism: ATP + [beta-adrenergic receptor] = ADP + phospho-[beta-adrenergic receptor] (sequential mechanism)
Natural substrates and products: ATP + beta-adrenergic receptor -> ADP + phospho-beta-adrenergic receptor (beta-ARK 1 and 2 may have a similar substrate specificity in vivo); ATP + beta-adrenergic receptor -> ADP + phospho-beta-adrenergic receptor (agonist-occupied form of the receptor); ATP + beta-adrenergic receptor -> ADP + phosphorylated beta-adrenergic receptor (agonist-activated receptor substrate); ATP + rhodopsin -> ADP + phosphorylated rhodopsin (light-activated rhodopsin)
Substrates and products: ATP + beta-adrenergic receptor -> ADP + phospho-beta-adrenergic receptor (beta2-adrenergic receptor); ATP + beta-adrenergic receptor -> ADP + phospho-beta-adrenergic receptor (specifically phosphorylates the agonist-occupied form of the receptor); ATP + beta-adrenergic receptor -> ADP + phospho-beta-adrenergic receptor (similar rates of beta-ARK 1 and 2 for beta2-adrenergic receptor phosphorylation); ATP + peptide -> ADP + phosphopeptide (beta-ARK 1 and 2 prefer peptide substrates with acidic amino acids N-terminal to a Ser-residue); ATP + peptide -> ADP + phosphopeptide (synthetic); ATP + rhodopsin -> ADP + phosphorylated rhodopsin (light-activated rhodopsin, both isozymes ARK1 and ARK2 prefer acidic amino acids N-terminal to a serine for phosphorylation); ATP + rhodopsin -> ADP + phosphorhodopsin (light-dependent, actual substrate: light-bleached rhodopsin); ATP + [beta-adrenergic receptor] -> ADP + phospho-[beta-adrenergic receptor]; peptide phosphorylation study
Cofactors: ATP; ATP (as MgATP2-)
Metals and ions: Mg2+ (as MgATP2-)
Activators (+): G protein betagamma-subunit (10fold activation, beta-ARK 1 and 2, increases incorporation of phosphate from 4 to 10 mol phosphate/mol receptor); G protein Gbetagamma subunits (activate both ARK1 and ARK2 about 2.5fold)
Inhibitors (-): heparin (beta-ARK 1: IC50 is 0.0014 mM, beta-ARK 2: IC50 is 0.0011 mM; inhibits both isozymes ARK1 and ARK2 potently with IC50 of 0.0014 mM and 0.0011 mM, respectively; most potent inhibitor to date)
IC50: 0.0011 mM for heparin (beta-ARK 1: IC50 is 0.0014 mM, beta-ARK 2: IC50 is 0.0011 mM); 0.0014 mM for heparin (inhibits both isozymes ARK1 and ARK2 potently with IC50 of 0.0014 mM and 0.0011 mM, respectively)
KM: kinetics of isozymes ARK1 and ARK2; 0.014 mM for rhodopsin (beta-ARK 1 and 2); 0.014 mM for rhodopsin (isozymes ARK1 and ARK2); 0.06-0.09 mM for ATP (MgATP2-, beta-ARK 1 and 2); 0.06-0.09 mM for ATP (isozymes ARK1 and ARK2); 0.06-0.09 mM for ATP (ATP in form of MgATP2-)
Localisation: cytosol
Cloning: beta-ARK 1 and 2 are cloned and expressed in SF9 cells using the baculovirus expression system; overexpression of ARK1 and ARK2 in Spodoptera frugiperda Sf9 cells using the baculovirus infection system
Purification: recombinant ARK1 and ARK2 from Sf9 insect cells by sequential chromatography, including heparin affinity chromatography; recombinant beta-ARK 1 and 2 overexpressed in Sf9 cells
Names used: beta-adrenergic receptor kinase; betaARK1; betaARK2; the enzymes belong to the family of G protein-coupled receptor kinases

Chen, C.Y.; Dion, S.B.; Kim, C.M.; Benovic, J.L. Beta-adrenergic receptor kinase. Agonist-dependent receptor binding promotes kinase activation (1993), J. Biol. Chem., 268, 7825-7831.
Organisms: Bos taurus
Protein: beta-ARK 1
Natural substrates and products: ATP + beta-adrenergic receptor -> ADP + phospho-beta-adrenergic receptor (natural substrate: beta2-adrenergic receptor); ATP + beta-adrenergic receptor -> ADP + phospho-beta-adrenergic receptor (agonist-occupied form of the receptor); ATP + beta-adrenergic receptor -> ADP + phospho-beta-adrenergic receptor (involved in homologous desensitization of beta-adrenergic receptor)
Substrates and products: ATP + beta-adrenergic receptor -> ADP + phospho-beta-adrenergic receptor (specifically phosphorylates the agonist-occupied form of the receptor); ATP + beta-adrenergic receptor -> ADP + phospho-beta-adrenergic receptor (human beta2-adrenergic receptor); ATP + beta-adrenergic receptor -> ADP + phospho-beta-adrenergic receptor (beta-ARK 1, substrate specificity, the overall topological structure of the activated receptor plays a key role in regulating signal-dependent receptor phosphorylation); ATP + peptide -> ADP + phosphopeptide (beta-ARK 1 prefers peptides containing acidic residues on the N-terminal side of a serine or threonine, presence of activated receptor enhances peptide phosphorylation); ATP + peptide -> ADP + phosphopeptide (synthetic); ATP + rhodopsin -> ADP + phosphorhodopsin (light-dependent, actual substrate: light-bleached rhodopsin); ATP + rhodopsin -> ADP + phosphorhodopsin (in form of bovine rod outer segments); ATP + RRRAEAAASAAA -> ADP + RRRAEAAApSAAA; ATP + RRRAEASAA -> ADP + RRRAEApSAA (poor peptide substrate); ATP + RRRASAAASAA -> ? (poor peptide substrate); ATP + RRRASASAA -> ? (poor peptide substrate); ATP + RRRASpAAASAA -> ADP + RRRASpAAASpAA (poor peptide substrate, higher catalytic efficiency than RRRASAAASAA); ATP + RRRASpASAA -> ? (poor peptide substrate); ATP + RRREEEEESAAA -> ? (good peptide substrate, but the activated receptor is a much better substrate)
Cofactors: ATP
Activators (+): beta2-adrenergic receptor (interaction of enzyme with human agonist-occupied receptor specifically and significantly enhances peptide phosphorylation, at lower concentrations, enhances both the affinity and catalytic efficiency for peptide phosphorylation); rhodopsin (interaction of enzyme with light-activated rhodopsin or truncated rhodopsin lacking its C-terminal phosphorylation sites activates peptide phosphorylation, at lower concentrations, enhances both the affinity and catalytic efficiency for peptide phosphorylation, but intact light-activated rhodopsin slightly inhibits the phosphorylation of RRREEEEESAAA)
Inhibitors (-): rhodopsin (intact light-activated rhodopsin slightly inhibits phosphorylation of RRREEEEESAAA)
KM: kinetics of peptide phosphorylation, influence of activated rhodopsin and beta2-AR on the Km value for different peptide substrates; 0.72 mM for RRREEEEESAAA (pH 7.4, 30°C, recombinant beta-ARK 1); 3.3 mM for RRRASAAASAA (pH 7.4, 30°C, recombinant beta-ARK 1); 3.4 mM for RRRASpASAA (pH 7.4, 30°C, recombinant beta-ARK 1); 4.6 mM for RRRASpAAASAA (pH 7.4, 30°C, recombinant beta-ARK 1); 5.1 mM for RRRAEASAA (pH 7.4, 30°C, recombinant beta-ARK 1); 5.4 mM for RRRASASAA (pH 7.4, 30°C, recombinant beta-ARK 1)
Specific activity: 1 µmol/min/mg (about, recombinant beta-ARK 1, expressed in SF9 cells)
pH optimum: 7.4 (assay at)
Temperature optimum: 30 °C (assay at)
Cloning: beta-ARK 1 is cloned and expressed in SF9 cells using the baculovirus expression system
Purification: recombinant beta-ARK 1 expressed in Sf9 cells

Goldman, P.S.; DeMaggio, A.J.; Hoekstra, M.F.; Goodman, R.H. The beta-adrenergic receptor kinase interacts with the amino terminus of the G protein beta subunit (1997), Biochem. Biophys. Res. Commun., 240, 425-429.
Organisms: Bos taurus
Protein: beta-ARK 1; enzyme exists in 2 subtypes: beta-ARK 1 and beta-ARK 2
Substrates and products: ATP + beta-adrenergic receptor -> ADP + phospho-beta-adrenergic receptor
Cofactors: ATP
Activators (+): G protein betagamma-subunit (activates, binding domain is localized to the C-terminal region of beta-ARK)
Localisation: cytoplasm (predominantly cytoplasmic, enzyme activity depends upon its translocation from the cytoplasm to the membrane, the betagamma subunits of G proteins bind to enzyme and recruit it to the membrane, beta-ARK 1 binds to Gbeta2); membrane (enzyme activity depends upon its translocation from the cytoplasm to the membrane, the betagamma subunits of G proteins bind to enzyme and recruit it to the membrane, beta-ARK 1 binds to Gbeta2)
Cloning: beta-ARK 1 is cloned and expressed in yeast strain L40

Touhara, K. Effects of mutations in pleckstrin homology domain on beta-adrenergic receptor kinase activity in intact cells (1998), Biochem. Biophys. Res. Commun., 252, 669-674.
Organisms: Bos taurus
Protein: beta-ARK 1
Natural substrates and products: plays a pivotal role in phosphorylating and desensitizing G protein-coupled receptors by vitue of pleckstrin homology domain-mediated membrane translocation
Substrates and products: ATP + alpha2-adrenergic receptor -> ADP + phospho-alpha2-adrenergic receptor (agonist-induced phosphorylation); ATP + beta-adrenergic receptor -> ADP + phospho-beta-adrenergic receptor; ATP + muscarinic acetylcholine receptor -> ADP + phospho-muscarinic acetylcholine receptor (agonist-dependent phosphorylation, subtype 2); ATP + rhodopsin -> ADP + phosphorhodopsin (in form of bovine rod outer segments); mechanism and significance of the PH-domain function
Cofactors: ATP
Activators (+): G protein betagamma-subunit (activates, binding domain is localized to the C-terminal region of beta-ARK); G protein betagamma-subunit (from brain, binds to the C-terminal half of the PH domain)
Localisation: membrane (enzyme is localized to the specific membrane compartment by betagamma subunits of G proteins and phosphatidylinositol phosphates that specifically and coordinately bind to the C- and N-terminal half, respectively, of the PH domain)
Variants: D635K/S636K/D637K (triple mutant D635K/S636K/D637K, mutation in the Gbetagamma-binding region of the PH domain); D637K (triple mutant D635K/S636K/D637K, mutation in the Gbetagamma-binding region of the PH domain); E646K (mutation in the Gbetagamma-binding region of the PH domain); K567E (mutation in the PIP2-binding region of the PH domain); K645E (mutation in the Gbetagamma-binding region of the PH domain); L647G (residue of the PH domain, mutation completely abolishes beta-ARK activity and activation by the G protein betagamma-subunit); effects of mutations in the pleckstrin homology domain of beta-ARK on activity, Ala-insertion following Trp-643 completely abolishes beta-ARK activity and activation by the G protein betagamma-subunit; Q642G (mutation in the Gbetagamma-binding region of the PH domain); R578N (double mutant R578N/R579N, mutation in the PIP2-binding region of the PH domain); R579N (double mutant R578N/R579N, mutation in the PIP2-binding region of the PH domain); S636K (triple mutant D635K/S636K/D637K, mutation in the Gbetagamma-binding region of the PH domain); W576A (mutation in the PIP2-binding region of the PH domain); W643A (residue of the PH domain, mutation completely abolishes beta-ARK activity and activation by the G protein betagamma-subunit)
Temperature optimum: 30 °C (assay at, rhodopsin phosphorylation by recombinant mutant beta-ARK); 37 °C (assay at, intact cell phosphorylation of muscarinic receptor subtype 2 and alpha2-adrenergic receptor by recombinant mutant beta-ARK)
Cloning: wild-type beta-ARK 1 is expressed in SF9 and COS-7 cells, mutant beta-ARK 1 is cloned and expressed in COS-7 cells
Purification: recombinant beta-ARK 1 expressed in Sf9 cells

Petrofski, J.A.; Koch, W.J. The beta-adrenergic receptor kinase in heart failure (2003), J. Mol. Cell. Cardiol., 35, 1167-1174.
Organisms: Homo sapiens, Mus musculus
Protein: major isoform beta-ARK 1 [Homo sapiens]; beta-ARK 1; transgenic mouse [Mus musculus]
Natural substrates and products: ATP + beta-adrenergic receptor -> ADP + phospho-beta-adrenergic receptor (role of beta-ARK 1 in heart failure, myocardial development and function) [Mus musculus]; ATP + beta-adrenergic receptor -> ADP + phospho-beta-adrenergic receptor (involved in homologous desensitization of beta-adrenergic receptor) [Mus musculus, Homo sapiens]
Substrates and products: ATP + beta-adrenergic receptor -> ADP + phospho-beta-adrenergic receptor (specifically phosphorylates the agonist-occupied form of the receptor) [Mus musculus, Homo sapiens]; domain structure [Mus musculus, Homo sapiens]
Cofactors: ATP [Mus musculus, Homo sapiens]
Source tissue: heart [Homo sapiens]; heart (beta-ARK 1 is the predominant myocardial GRK) [Mus musculus]
Cloning: studies with beta-ARK 1 knockout mice [Mus musculus]; studies with transgenic mice overexpressing beta-ARK 1 [Mus musculus]
Application: medicine (heart failure: therapeutic strategy by manipulating beta-AR signaling, specifically through the inhibition of beta-ARK 1, elevated levels of beta-ARK 1 are an early ubiquitous consequence of myocardial injury) [Mus musculus, Homo sapiens]; medicine (effectiveness of in vivo applications of beta-ARK 1-targeted gene therapy at ameliorating heart failure, beta-ARK 1 upregulation often precedes the development of measurable heart failure and may represent an indicator for cardiac injury and potential therapeutic intervention prior to clinical dysfunction) [Homo sapiens]

Laugwitz, K.L.; Kronsbein, K.; Schmitt, M.; Hoffmann, K.; Seyfarth, M.; Schömig, A.; Ungerer, M. Characterization and inhibition of beta-adrenergic receptor kinase in intact myocytes (1997), Cardiovasc. Res., 35, 324-333.
Organisms: Mesocricetus auratus, Rattus norvegicus
Protein: hamster [Mesocricetus auratus]
Natural substrates and products: ATP + beta-adrenergic receptor -> ADP + phospho-beta-adrenergic receptor (agonist-occupied form of the receptor) [Rattus norvegicus, Mesocricetus auratus]; ATP + beta-adrenergic receptor -> ADP + phospho-beta-adrenergic receptor (involved in homologous desensitization of beta-adrenergic receptor) [Rattus norvegicus, Mesocricetus auratus]
Substrates and products: ATP + beta-adrenergic receptor -> ADP + phospho-beta-adrenergic receptor (specifically phosphorylates the agonist-occupied form of the receptor) [Rattus norvegicus, Mesocricetus auratus]
Cofactors: ATP [Rattus norvegicus, Mesocricetus auratus]
Inhibitors (-): C-terminus of beta-ARK (betaARKmini, inhibits) [Mesocricetus auratus, Rattus norvegicus]
Localisation: cytosol (in unstimulated cells enzyme is mainly located in the cytosol) [Rattus norvegicus, Mesocricetus auratus]; membrane (after beta-AR agonist stimulation beta-ARK is partially translocated to the membranes) [Rattus norvegicus, Mesocricetus auratus]
Source tissue: cardiomyoblast (H9c2 cardiomyolbasts, ATCC CRL 1446) [Rattus norvegicus]; smooth muscle (DDT-MF2 smooth muscle cells derived from ductus deferens leiomyosarcoma) [Mesocricetus auratus]
Molecular weight: 80000 Da (Western blot analysis) [Rattus norvegicus, Mesocricetus auratus]; 80000 Da (expected size of native beta-ARK) [Rattus norvegicus, Mesocricetus auratus]

Iino, M.; Shibano, T. Substrate recognition mechanism of human beta-adrenergic receptor kinase 1 based on a three-dimensional model structure (1996), Drug Des. Discov., 14, 145-155.
Organisms: Homo sapiens
Protein: major isoform beta-ARK 1
Substrates and products: ATP + beta-adrenergic receptor -> ADP + phospho-beta-adrenergic receptor (specifically phosphorylates the agonist-occupied form of the receptor); ATP + beta-adrenergic receptor -> ADP + phospho-beta-adrenergic receptor (human beta2-adrenergic receptor); ATP + beta-adrenergic receptor -> ADP + phospho-beta-adrenergic receptor (beta-ARK 1: substrate recognition mechanism, consensus sequence required for substrates, 3-dimensional model structure of the catalytic domain, potential phosphorylation sites of human beta2-adrenergic receptor); domain structure; beta-ARK 1 phosphorylates beta2-AR and other G protein-coupled receptors, substrate recognition mechanism, consensus sequence required for substrates, 3-dimensional model structure of the catalytic domain, residues 188-436
Cofactors: ATP
Molecular weight: beta-ARK 1: amino acid sequence, 689 amino acids protein

Moffett, S.; Rousseau, G.; Lagace, M.; Bouvier, M. The palmitoylation state of the beta2-adrenergic receptor regulates the synergistic action of cyclic AMP-dependent protein kinase and beta-adrenergic receptor kinase involved in its phosphorylation and desensitization (2001), J. Neurochem., 76, 269-279.
Organisms: Bos taurus
Natural substrates and products: ATP + beta-adrenergic receptor -> ADP + phospho-beta-adrenergic receptor (plays, together with cAMP-dependent protein kinase, an important role in agonist-promoted receptor desensitization, coordinated regulatory mechanism involving sequential depalmitoylation and phosphorylation of the beta2-AR by the two kinases)
Substrates and products: ATP + beta-adrenergic receptor -> ADP + phospho-beta-adrenergic receptor (specifically phosphorylates the agonist-occupied form of the receptor); ATP + beta-adrenergic receptor -> ADP + phospho-beta-adrenergic receptor (human beta2-adrenergic receptor); ATP + beta-adrenergic receptor -> ADP + phospho-beta-adrenergic receptor (substrates: wild-type and mutants of beta2-AR, synergistic action of beta-ARK and cAMP-dependent protein kinase depends on the palmitoylation state of the receptor, putative phosphorylation sites of beta2-AR)
Cofactors: ATP
Activators (+): cAMP-dependent protein kinase (PKA-mediated phosphorylation favors subsequent phosphorylation of beta2-AR by beta-ARK, PKA increases the phosphorylation rate of beta-ARK)
pH optimum: 7.4 (assay at)
Temperature optimum: 30 °C (assay at)

Murga, C.; Esteban, N.; Ruiz-Gomez, A.; Mayor, F.Jr. The basal subcellular distribution of beta-adrenergic receptor kinase is independent of G-protein betagamma subunits (1997), FEBS Lett., 409, 24-28.
Organisms: Bos taurus
Protein: beta-ARK 1; enzyme exists in 2 subtypes: beta-ARK 1 and beta-ARK 2
Natural substrates and products: beta-ARK 1 is a key regulatory enzyme involved in the regulation of G protein-coupled receptors which associate with microsomal and plasma membranes
Substrates and products: ATP + beta-adrenergic receptor -> ADP + phospho-beta-adrenergic receptor
Cofactors: ATP
Localisation: cytosol; membrane (microsomal and plasma membrane, anchoring of beta-ARK to cellular membranes under basal conditions is independent of the availability of heterotrimeric G protein subunits, additional anchoring mechanisms, Gbetagamma subunits may play a role in agonist-mediated targeting of beta-ARK to the membrane in intact cells); microsome (microsomal membranes); subcellular distribution of beta-ARK 1; plasma membrane
Molecular weight: 80000 Da (Western blot analysis)
Cloning: beta-ARK 1 is stably overexpressed in HEK-293 cells

Müller, S.; Straub, A.; Lohse, M.J. Selectivity of beta-adrenergic receptor kinase 2 for G protein betagamma subunits (1997), FEBS Lett., 401, 25-29.
Organisms: Bos taurus
Protein: enzyme exists in 2 subtypes: beta-ARK 1 and beta-ARK 2; beta-ARK 1 and 2
Substrates and products: ATP + beta-adrenergic receptor -> ADP + phospho-beta-adrenergic receptor (beta2-adrenergic receptor); ATP + beta-adrenergic receptor -> ADP + phospho-beta-adrenergic receptor (beta-ARK 2 has a 25% lower specific activity than beta-ARK 1 towards rhodopsin and beta2-AR); ATP + rhodopsin -> ADP + phosphorhodopsin (beta-ARK 2 has a 25% lower specific activity than beta-ARK 1 towards rhodopsin and beta2-AR); ATP + rhodopsin -> ADP + phosphorhodopsin (in form of bovine rod outer segments)
Cofactors: ATP
Activators (+): G protein betagamma-subunit (from bovine brain, beta-ARK 1 and 2: requirement, selectivity for betagamma subunits, both isoforms differentiate between defined betagamma subunits)
Inhibitors (-): propranolol (beta-adrenergic antagonist, in presence no phosphorylation)
Specific activity: beta-ARK 2 has a 25% lower specific activity than beta-ARK 1 towards rhodopsin and beta2-AR
Temperature optimum: 30 °C (assay at)
pI: beta-ARK 2 has a higher isoelectric point than beta-ARK 1
Cloning: beta-ARK 1 and 2 are cloned and expressed in SF9 cells using the baculovirus expression system
Purification: recombinant beta-ARK 1 and 2 overexpressed in Sf9 cells